CAZyme families acting on bacterial outer membrane (OM) polysaccharides

Family to substrate map curated by dbCAN from CAZy.

GT120: retaining undecapenyl-diphospho-oligosaccharyl transferase (O-antigen polymerase) (EC 2.4.99.-); acts on enterobacterial common antigen
GT121: inverting undecapenyl-diphospho-oligosaccharyl transferase (O-antigen polymerase) (EC 2.4.99.-); acts on O-antigen lipopolysaccharide
GT122: inverting undecapenyl-diphospho-oligosaccharyl transferase (O-antigen polymerase) (EC 2.4.99.-); acts on O-antigen lipopolysaccharide
GT123: inverting undecapenyl-diphospho-oligosaccharyl transferase (O-antigen polymerase) (EC 2.4.99.-); acts on O-antigen lipopolysaccharide
GT124: inverting undecapenyl-diphospho-oligosaccharyl transferase (O-antigen polymerase) (EC 2.4.99.-); acts on O-antigen lipopolysaccharide
GT125: inverting undecapenyl-diphospho-oligosaccharyl transferase (O-antigen polymerase) (EC 2.4.99.-); acts on O-antigen lipopolysaccharide
GT126: inverting undecapenyl-diphospho-oligosaccharyl transferase (O-antigen polymerase) (EC 2.4.99.-); acts on O-antigen lipopolysaccharide
GT127: inverting undecapenyl-diphospho-oligosaccharyl transferase (O-antigen polymerase) (EC 2.4.99.-); acts on O-antigen lipopolysaccharide
GT128: inverting undecapenyl-diphospho-oligosaccharyl transferase (O-antigen polymerase) (EC 2.4.99.-); acts on O-antigen lipopolysaccharide
GT129: inverting undecapenyl-diphospho-oligosaccharyl transferase (O-antigen polymerase) (EC 2.4.99.-); acts on O-antigen lipopolysaccharide
GT130: retaining undecapenyl-diphospho-oligosaccharyl transferase (O-antigen polymerase) (EC 2.4.99.-); acts on O-antigen lipopolysaccharide
GT131: retaining undecapenyl-diphospho-oligosaccharyl transferase (O-antigen polymerase) (EC 2.4.99.-); acts on O-antigen lipopolysaccharide
GT132: retaining undecapenyl-diphospho-oligosaccharyl transferase (O-antigen polymerase) (EC 2.4.99.-); acts on O-antigen lipopolysaccharide
GT133: retaining undecapenyl-diphospho-oligosaccharyl transferase (O-antigen polymerase) (EC 2.4.99.-); acts on O-antigen lipopolysaccharide
GT134: retaining undecapenyl-diphospho-oligosaccharyl transferase (O-antigen polymerase) (EC 2.4.99.-); acts on O-antigen lipopolysaccharide
GT135: retaining undecapenyl-diphospho-oligosaccharyl transferase (O-antigen polymerase) (EC 2.4.99.-); acts on O-antigen lipopolysaccharide
GT136: a-ribofuranosyltransferase activity on lipopolysaccharide O-antigen of the Citrobacter youngae protein ORF12 (EC 2.4.2.-); acts on O-antigen lipopolysaccharide
GT137: CMP-alpha-Kdo: alpha-Kdo transferase (EC 2.4.99.-); acts on O-antigen lipopolysaccharide
PL1: poly a-D-N-acetylgalactosaminuric acid lyase (EC 4.2.2.-)